A KEGG ortholog group

Reactions catalysed:
L-Arabitol + NAD+ <=> L-Arabinose + NADH + H+ (R01758)

Pathways:
Pentose and glucuronate interconversions (map00040)
Metabolic pathways (map01100)

This ortholog is L-arabinose reductase.
KEGG ortholog K25881
Symbol: LARA
EC: 1.1.1.-
